Gramicidin S (cpd08085) in ModelSEED biochemistry

formula C60H94N12O10, charge 2, mass 1142.0; SMILES CC(C)C[C@@H]1NC(=O)[C@H](CCC[NH3+])NC(=O)[C@H](C(C)C)NC(=O)[C@@H]2CCCN2C(=O)[C@@H](Cc2ccccc2)NC(=O)[C@H](CC(C)C)NC(=O)[C@H](CCC[NH3+])NC(=O)[C@H](C(C)C)NC(=O)[C@@H]2CCCN2C(=O)[C@@H](Cc2ccccc2)NC1=O; InChIKey IUAYMJGZBVDSGL-XNNAEKOYSA-P

KEGG C11218; MetaCyc CPD-10290

Formed in:
- H2O [inside] + ATP [inside] + Gramicidin S [outside] => ADP [inside] + Phosphate [inside] + H+ [inside] + Gramicidin S [inside] (rxn18589, EC 3.6.3.23)
- H2O [inside] + ATP [inside] + Gramicidin S [inside] => ADP [inside] + Phosphate [inside] + H+ [inside] + Gramicidin S [outside] (rxn18702, EC 3.6.3.44)
- 2 5-amino-2-(2-{[1-(2-amino-3-phenylpropanoyl)pyrrolidin-2-yl]formamido}-3-methylbutanamido)-N-(5-methyl-2-oxohexan-3-yl)pentanamide-[acp] <=> 2 H+ + Gramicidin S + 2 NRPS-PCP-Proteins (rxn25766)
- 2 5-amino-2-(2-{[1-(2-amino-3-phenylpropanoyl)pyrrolidin-2-yl]formamido}-3-methylbutanamido)-N-(5-methyl-2-oxohexan-3-yl)pentanamide-[acp] <=> 2 H+ + Gramicidin S + 2 ACP (rxn42007)